Organism: Salmonella arizonae (strain ATCC BAA-731 / CDC346-86 / RSK2980)

Member: 7-cyano-7-deazaguanine synthase, gene queC (SARI_02479), UniProt A9MM16, EC 6.3.4.20
  7-carboxy-7-carbaguanine + NH4(+) + 2 ATP => 7-cyano-7-carbaguanine + 2 AMP + 2 diphosphate + 2 H(+) [RHEA:27982]
  7-carboxy-7-carbaguanine + ATP + H(+) => 7-carboxyadenylyl-7-carbaguanine + diphosphate [RHEA:85175]
  7-carboxyadenylyl-7-carbaguanine + NH4(+) => 7-amido-7-carbaguanine + AMP + 2 H(+) [RHEA:85179]
  7-amido-7-carbaguanine + ATP => 7-iminomethyladenylyl-7-carbaguanine + diphosphate [RHEA:85183]
  7-iminomethyladenylyl-7-carbaguanine => 7-cyano-7-carbaguanine + AMP + H(+) [RHEA:85187]
  Cofactors: Zn(2+)
  Function: Catalyzes the ATP-dependent conversion of 7-carboxy-7-deazaguanine (CDG) to 7-cyano-7-deazaguanine (preQ(0)).
  Evidence for the pathway: by sequence model

Pathway: 7-cyano-7-deazaguanine biosynthesis (purine metabolism) in Salmonella arizonae (strain ATCC BAA-731 / CDC346-86 / RSK2980).
